# RUNX-CBFB transcription factor complex, RUNX1 variant
Organism: Homo sapiens
Complex Portal accession: CPX-26518
Assembly: Heterodimer

Transcription factor complex that plays an essential role in haemopoiesis. The RUNX protein binds to binds to TGTGGNNN core sequences, typically TGTGGTTT or TGTGGTCA. DNA binding is stabilised by the presence of CBFB.

Properties: The Runt domain (IPR013524) of the RUNX protein binds to the major groove of DNA and dimerization with CBFB allosterically enhancing the DNA‐binding activity of RUNX without itself contacting DNA. The RUNX Runt domain and CBFB interact over a large continuous curved interface

Gene Ontology: RNA polymerase II cis-regulatory region sequence-specific DNA binding (GO:0000978); DNA-binding transcription factor activity, RNA polymerase II-specific (GO:0000981); regulation of transcription by RNA polymerase II (GO:0006357); core-binding factor complex (GO:0016513)

Components:
RUNX1 (Runt-related transcription factor 1, UniProt Q01196), 1 copy
CBFB (Core-binding factor subunit beta, UniProt Q13951), 1 copy

Disease: This is an autosomal dominant disorder caused by mutations in the RUNX1 gene and is characterized by mild to moderate thrombocytopenia, platelet functional and/or ultrastructural defects and a predisposition to hematologic malignancies, most often AML and MDS, and less frequently T-ALL. [MONDO:0100083]
PDB structures: 1H9D, 1E50
Evidence: physical interaction evidence used in manual assertion (ECO:0000353); intact:EBI-1025903
References: PMID 20483917, PMID 10856244, PMID 11276260